# Murein tetrapeptide carboxypeptidase (ldcA, UniProt P76008)

Organism: Escherichia coli K-12
EC: 3.4.17.13

## Reactions catalysed
Water + 1,6-Anhydrous-N-Acetylmuramyl-tetrapeptide => D-Alanine + 1,6-Anhydrous-N-Acetylmuramyl-tripeptide

## Function
Defense mechanisms. Releases the terminal D-alanine residue from the cytoplasmic tetrapeptide recycling product L-Ala-gamma-D-Glu-meso- Dap-D-Ala. To a lesser extent, can also cleave D-Ala from murein derivatives containing the tetrapeptide, i.e. MurNAc-tetrapeptide, UDP-MurNAc-tetrapeptide, GlcNAc-MurNAc-tetrapeptide, and GlcNAc- anhMurNAc-tetrapeptide. Does not act on murein sacculi or cross- linked muropeptides. The tripeptides produced by the lcdA reaction can then be reused as peptidoglycan building blocks; lcdA is thereby involved in murein recycling. Is also essential for viability during stationary phase.